# ITGAV-ITGB5-CYR61 complex

Organism: Homo sapiens

## Subunits
Protein CYR61 (CYR61, UniProt O00622). Promotes cell proliferation, chemotaxis, angiogenesis and cell adhesion. Appears to play a role in wound healing by up-regulating, in skin fibroblasts, the expression of a number of genes involved in angiogenesis, inflammation and matrix remodeling including VEGA-A, VEGA-C, MMP1, MMP3, TIMP1, uPA, PAI-1 and integrins alpha-3 and alpha-5. CYR61-mediated gene regulation is dependent on heparin-binding. Down-regulates the expression of alpha-1 and alpha-2 subunits of collagen type-1. Promotes cell adhesion and adhesive signaling through integrin alpha-6/beta-1, cell migration through integrin alpha-v/beta-5 and cell proliferation through integrin alpha-v/beta-3.
Integrin alpha-V (ITGAV, UniProt P06756). The alpha-V (ITGAV) integrins are receptors for vitronectin, cytotactin, fibronectin, fibrinogen, laminin, matrix metalloproteinase-2, osteopontin, osteomodulin, prothrombin, thrombospondin and vWF. They recognize the sequence R-G-D in a wide array of ligands. In case of HIV-1 infection, the interaction with extracellular viral Tat protein seems to enhance angiogenesis in Kaposi's sarcoma lesions.
Integrin beta-5 (ITGB5, UniProt P18084). Integrin alpha-V/beta-5 (ITGAV:ITGB5) is a receptor for fibronectin. It recognizes the sequence R-G-D in its ligand.